NPEPPSP1 (Homo sapiens): relations recorded in Comparative Toxicogenomics Database

NPEPPSP1 is affected by sodium arsenite [PMID 34032870]; sunitinib [PMID 31533062].